Reaction: 5-dehydro-2-deoxy-D-gluconate (MNXM1102163) = 5-deoxy-D-glucuronate (MNXM2337)
Mass and charge balanced.
Compounds:
- 5-dehydro-2-deoxy-D-gluconate (MNXM1102163; chebi:16669), C6H9O6, charge -1, SMILES O=C([O-])C[C@@H](O)[C@H](O)C(=O)CO
- 5-deoxy-D-glucuronate (MNXM2337; chebi:58852), C6H9O6, charge -1, SMILES O=C[C@H](O)[C@@H](O)[C@H](O)CC(=O)[O-]

The same reaction in each source database:
- KEGG: 5-Deoxy-D-glucuronate <=> 2-Deoxy-5-keto-D-gluconic acid
- MetaCyc: 5-deoxy-D-glucuronate <=> 5-dehydro-2-deoxy-D-gluconate
- Rhea: 5-deoxy-D-glucuronate = 5-dehydro-2-deoxy-D-gluconate
- ModelSEED: 5-Deoxy glucuronic acid = 5-Dehydro-2-deoxy-D-gluconate
- VMH: 5-Deoxy glucuronic acid => 2-deoxy-5-keto-D-gluconic acid

Names: 5-deoxy-D-glucuronate aldose-ketose-isomerase; 5-deoxy-glucuronate isomerase
EC numbers: 5.3.1.30 (5-deoxy-glucuronate isomerase)
Source identifiers: KEGG R08503, MetaCyc RXN-14150, Rhea 25840, ModelSEED rxn39904, VMH 5DGCLURI
MetaNetX MNXR189209
